Ube2e1 (MGI:MGI:107411)
GO-CAM causal activity model. Organism: Mus musculus.

Annotated activities:
- Ube2e1 acts causally upstream of or within protein ubiquitination [PMID 15936721]
- Ube2e1 has ubiquitin conjugating enzyme activity [GO_REF:0000008]